Automatic matches of the figure's words to Homo sapiens gene names (unchecked): HK2, GPI, IDH1, IDH2, SUCLA2, ACO1, ACO2, SDHA, SDHB, ENO1, ENO2, CS, FH, MDH1, LDHA, LDHB, PDHB

Caption: Supplementation influences the metabolic reprogramming of cumulus cells in aging ovarian patients. (A) QPCR analysis of FDX1 gene levels. Metabolic pathway diagram of glycolysis (B) and TCA cycle (C). * p < 0.05, ** p < 0.01, and *** p < 0.001
Paper: Examining the Effects of Nutrient Supplementation on Metabolic Pathways via Mitochondrial Ferredoxin in Aging Ovaries. Chia-Chun Wu, et al. Nutrients. 2024 May;16(10). PMC11123998, F5
Pathway figure: Supplementation influences the metabolic reprogramming of cumulus cells in aging ovarian patients
